Organism: Pseudomonas aeruginosa PAO1
Location: Cytoplasmic
General function: positive regulation of secondary metabolite biosynthetic process, regulation of transcription, DNA-templated, DNA-templated transcription, initiation, positive regulation of secondary metabolite biosynthetic process, positive regulation of secondary metabolite biosynthetic process, positive regulation of secondary metabolite biosynthetic process, positive regulation of secondary metabolite biosynthetic process, positive regulation of secondary metabolite biosynthetic process
Specific function: sigma factor activity, sequence-specific DNA binding transcription factor activity, DNA binding, sigma factor activity, sigma factor activity, protein binding

Gene Ontology
Function: sigma factor activity; sequence-specific DNA binding transcription factor activity; DNA binding; sigma factor activity; sigma factor activity; protein binding
Process: positive regulation of secondary metabolite biosynthetic process; regulation of transcription, DNA-templated; DNA-templated transcription, initiation; positive regulation of secondary metabolite biosynthetic process; positive regulation of secondary metabolite biosynthetic process; positive regulation of secondary metabolite biosynthetic process; positive regulation of secondary metabolite biosynthetic process; positive regulation of secondary metabolite biosynthetic process

Protein: sigma factor PvdS (pvdS, PA2426)